monodeglucosyl des-acyl avenacin A (cpd32508) in ModelSEED biochemistry

formula C41H66O15, charge 0, mass 798.963; SMILES C[C@]1(CO)[C@@H]2CC[C@]3(C)[C@H](C[C@H]4O[C@]45[C@@H]4C[C@@](C)(C=O)[C@@H](O)C[C@]4(C)[C@@H](O)C[C@]53C)[C@@]2(C)CC[C@@H]1O[C@@H]1OC[C@H](O)[C@H](O)[C@H]1O[C@@H]1O[C@H](CO)[C@@H](O)[C@H](O)[C@H]1O; InChIKey ZDHABOVHCKZVCM-QANQYWCOSA-N

MetaCyc CPD-16625

Formed in:
- 12,13beta-epoxy-16beta-hydroxy-beta-amyrin => monodeglucosyl des-acyl avenacin A (rxn40845)
Consumed in:
- UDP-glucose + monodeglucosyl des-acyl avenacin A <=> UDP + H+ + des-acyl avenacin A (rxn45699)